BTLA: pathway-derived functional interactions
Reactome functional interaction network. Organism: Homo sapiens.

- BTLA is functionally linked, without direction, to [same complex, shared input] GRB2, PTPN11, PTPN6, TNFRSF14.